Regulon: HrcA regulon
Species: Burkholderia glumae BGR1
Database: RegPrecise 3
Biological process: Heat shock response
Effector: Heat shock
Regulator family: HrcA
Regulator locus tag: bglu_1g06290
Regulog: HrcA - Burkholderia
Regulator type: Transcription factor
Regulation mode: repressor
Size: 3 genes in 2 operons
Method: comparative genomics reconstruction; positions are relative to the first gene's start codon

Regulated operons:
- groS-groL. Site: TTAGCACTCGCTGCACGAGAGTGCTAA at -98 (score 7.9). Genes: groS (bglu_1g07140): Heat shock protein 60 family co-chaperone GroES; groL (bglu_1g07150): Heat shock protein 60 family chaperone GroEL.
- rpoH. Site: TTAGCACTCTCCTGACGAGAGTGCTAA at -85 (score 7.9). Genes: rpoH (bglu_1g31450): Heat shock response RNA polymerase sigma factor RpoH (Sigma 32).
